# 5-epi-Valiolone 7-phosphate
KEGG compound C17693

## Properties
- Formula: C7H13O9P
- Exact mass: 272.0297
- Mol weight: 272.1465

## Reactions
- 2-epi-5-epi-Valiolone 7-phosphate <=> 5-epi-Valiolone 7-phosphate (R11081, EC 5.1.3.35)
- 5-epi-Valiolone 7-phosphate + NADH + H+ <=> 5-epi-Valiolol 7-phosphate + NAD+ (R11243, EC 1.1.1.-)

## Pathways
- Acarbose and validamycin biosynthesis (map00525)
- Metabolic pathways (map01100)
- Biosynthesis of secondary metabolites (map01110)

## Modules
- Acarbose biosynthesis, sedoheptulopyranose-7P => acarbose (M00814)

## Cross-references
- PubChem: 254741158
